chrysophanol biosynthesis

Organisms with evidence: Lactuca sativa, Phaseolus vulgaris
Source: PlantCyc 17.0

Steps:
1. emodin => chrysophanol (RXN-8404)
   no enzyme is linked to this step in the database

Identifier: PWY-5371
Pathway class: Quinone Secondary Metabolite Biosynthesis
Expected taxonomic range: Eukaryota
References: PMID 16891333, 12624988

Summary:
Emodin appears to be produced from acetyl-CoA and malonyl-CoA [PMID 16891333], though specifics of this biosynthesis have not been published. Emodin is an intermediate in secalonic acid production [PMID 541252, 15139208], which has been isolated from fungi and implicated as a phytoxic substance that weakens plant defenses and increases susceptibility to fungal pathogens. Anthraquinones, such as chrysophanol and emodin, are also toxic substances found in a range of fungal and plant species [PMID 10456676]. In plants, these compounds appear to function in defense [PMID 12624988].
